Candidate Homo sapiens genes, from OCR of the figure and alias matching: HSD11B2, EHMT2, CYP19A1, CYP17A1, DHODH, EBP, PARP2, PPARA, DNMT3B, ESR2, PPARD, RARB, GAPDH, PPARG, SHBG, TRPV1, SPHK2, CHEK2, AR, CDA, ADA, VDR, PNP, PRKCA, PTPN2, PLG, TLR4, TYMP, RORA, PLA2G2A

Caption: PPI networks of final overlapping 60 target proteins (60 nodes and 199 edges). Nodes: The number of networking proteins; Edges: Interactions between protein(s) and protein(s).
Paper: Network Pharmacology Study on Morus alba L. Leaves: Pivotal Functions of Bioactives on RAS Signaling Pathway and Its Associated Target Proteins against Gout. Ki Kwang Oh, et al. Int J Mol Sci. 2021 Sep;22(17):9372. PMC8431517, F4
Pathway figure: Network Pharmacology Study on Morus alba L. Leaves: Pivotal Functions of Bioactives on RAS Signaling Pathway and Its Associated Target Proteins against Gout
